Curated chemical-gene interactions, Comparative Toxicogenomics Database
Organism: Homo sapiens

The compound results in increased expression of protein:
- CDKN1A, MDM2, TP53 (PMID 30022047)

The compound binds to protein:
- MDM2 (PMID 24900694)

The compound results in increased cleavage of protein:
- PARP1 (PMID 30022047)

Interactions in context:
- TP53 protein affects the reaction [the compound results in increased expression of CDKN1A protein] (PMID 30022047)
- [TP53 protein results in increased susceptibility to the compound] promotes the reaction [the compound results in increased expression of CDKN1A protein] (PMID 30022047)
- TP53 protein affects the reaction [the compound results in increased expression of MDM2 protein] (PMID 30022047)
- TP53 protein results in increased susceptibility to the compound (PMID 30022047)

Effects on cell and tissue processes:
- the compound results in decreased cell growth, in Brain, Cell Line, Tumor (PMID 30022047)
- the compound results in decreased cell growth, in HCT116 Cells (PMID 24900694, 30022047)
- the compound results in decreased cell growth, in Colon, Cell Line, Tumor (PMID 24900694)
- the compound results in decreased cell growth, in Bone and Bones, Cell Line, Tumor (PMID 24900694)
- TP53 protein affects the reaction [the compound results in decreased cell growth], in HCT116 Cells (PMID 30022047)
- TP53 protein affects the reaction [the compound results in decreased cell growth], in Brain, Cell Line, Tumor (PMID 30022047)
- [TP53 protein results in increased susceptibility to the compound] promotes the reaction [the compound results in decreased cell growth], in Brain, Cell Line, Tumor (PMID 30022047)
- [TP53 protein results in increased susceptibility to the compound] which results in decreased cell growth, in HCT116 Cells (PMID 30022047)

Compound: RG7112 (MeSH C579783)
